CDKN1C (cyclin-dependent kinase inhibitor 1C (p57, Kip2))
Signalling relations curated in SPIKE. Organism: Homo sapiens.

Member of: CDKN1/B/C (family)
Upstream: GFI1 activates (+) CDKN1C by translational regulation [Kirjavainen 2008, PMID 18652815]
Upstream: mir-221 inhibits (-) CDKN1C [Medina 2008, PMID 18413744] [Fornari 2008, PMID 18521080]
Upstream: MIR221 inhibits (-) CDKN1C. activity assay [Medina 2008, PMID 18413744] [Wan 2011, PMID 21741842] [Fornari 2008, PMID 18521080]
Upstream: MIR222 inhibits (-) CDKN1C. Luciferase activity assay [Qian 2009, PMID 19589872] [Medina 2008, PMID 18413744] [Wan 2011, PMID 21741842] [Fornari 2008, PMID 18521080]
Upstream: MIR92B inhibits (-) CDKN1C. Luciferase activity assay [Sengupta 2009, PMID 19544458]
Upstream: KDM1A inhibits (-) CDKN1C [Shi 2004, PMID 15620353]
Upstream: EZH2 inhibits (-) CDKN1C by transcription regulation [Chi 2010, PMID 20574448]
Interacts with: CDK4 (Y2H) [PMID 17145710]; FBXL12 (IP) [PMID 18660753]